Target: ZNF296
Organism: Homo sapiens
Identifier: Q8WUU4
Protein name: Zinc finger protein 296

Regulation collected from pathway and interaction resources:
1. HIF1A (Hypoxia-inducible factor 1-alpha) regulates transcription of ZNF296 [HTRIdb; PMID 19828020]

Intercellular roles and location: intracellular